Palatinose
KEGG compound C01742
Also called: Isomaltulose; 6-O-alpha-D-Glucopyranosyl-D-fructofuranose

[Properties]
* Formula: C12H22O11
* Exact mass: 342.1162
* Mol weight: 342.30

[Reactions]
* Sucrose <=> Palatinose (R00810, EC 5.4.99.11)
* Palatinose + H2O <=> alpha-D-Glucose + D-Fructose (R13126, EC 3.2.1.219)

[Classification]
* Compounds with biological roles > Carbohydrates > Oligosaccharides > Disaccharides

[Comment]
* Same as: G01241

[Cross-references]
* CAS: 13718-94-0
* PubChem: 4876
* ChEBI: 18394
* NIKKAJI: J16.052K
